Coenzyme A biosynthesis in Stutzerimonas stutzeri (Pseudomonas stutzeri)

Class: Cofactor biosynthesis

Sub-pathway: CoA from (R)-pantothenate
Step 5 of 5: Dephospho-CoA kinase, gene coaE, UniProt Q9ZEL7, EC 2.7.1.24
  3'-dephospho-CoA + ATP = ADP + CoA + H(+) [RHEA:18245]
  Location: Cytoplasm
  Evidence for the pathway: by sequence model
